Pathway: polypeptide chain elongation
Organism: Erwinia tasmaniensis (strain DSM 17950 / CFBP 7177 / CIP 109463 / NCPPB 4357 / Et1/99)

Class: Protein biosynthesis

Member: Elongation factor P, gene efp (ETA_29800), UniProt B2VL81
  Location: Cytoplasm
  Function: Involved in peptide bond synthesis. Alleviates ribosome stalling that occurs when 3 or more consecutive Pro residues or the sequence PPG is present in a protein, possibly by augmenting the peptidyl transferase activity of the ribosome. Modification of Lys-34 is required for alleviation.
  Evidence for the pathway: by sequence model
Member: Elongation factor protein EfpL, gene efpL (ETA_12720), UniProt B2VIG6
  Location: Cytoplasm
  Function: Involved in peptide bond synthesis. Alleviates ribosome stalling at di-proline-containing sequences; in rare cases stalled nascent peptides lacking di-Pro can also be rescued.
  Evidence for the pathway: by sequence model
